EC 3.1.1.84: cocaine esterase

Other names: human carboxylesterase 2
Class: Hydrolases (EC 3.-.-.-) > Acting on ester bonds (EC 3.1.-.-) > Carboxylic ester hydrolases (EC 3.1.1.-)
Reaction catalysed:
- cocaine + H2O = ecgonine methyl ester + benzoate + H(+)
Rhea reactions: cocaine + H2O = ecgonine methyl ester + benzoate + H(+) (RHEA:27506)
Comments:
- Rhodococcus sp. strain MB1 and Pseudomonas maltophilia strain MB11L can utilize cocaine as sole source of carbon and energy.
Pathways recorded on its proteins:
- Alkaloid degradation; cocaine degradation (1)

Swiss-Prot proteins (3 in 3 organisms):
- Homo sapiens (Human): CES2 (O00748)
- Oryctolagus cuniculus (Rabbit): CES2 (P14943)
- Rhodococcus sp. (strain MB1 Bresler): cocE (Q9L9D7)
